Fatty acid beta-oxidation in Shewanella sp. (strain ANA-3)

Class: Lipid metabolism

Member: 3-ketoacyl-CoA thiolase, gene fadA (Shewana3_0023), UniProt A0KR49, EC 2.3.1.16
  an acyl-CoA + acetyl-CoA = a 3-oxoacyl-CoA + CoA [RHEA:21564]
  Location: Cytoplasm
  Function: Catalyzes the final step of fatty acid oxidation in which acetyl-CoA is released and the CoA ester of a fatty acid two carbons shorter is formed.
  Evidence for the pathway: by sequence model
Member: Fatty acid oxidation complex subunit alpha, gene fadB (Shewana3_0024), UniProt A0KR50, EC 4.2.1.17, 5.1.2.3, 5.3.3.8, 1.1.1.35
  a (3S)-3-hydroxyacyl-CoA + NAD(+) = a 3-oxoacyl-CoA + NADH + H(+) [RHEA:22432]
  a (3S)-3-hydroxyacyl-CoA = a (2E)-enoyl-CoA + H2O [RHEA:16105]
  a 4-saturated-(3S)-3-hydroxyacyl-CoA = a (3E)-enoyl-CoA + H2O [RHEA:20724]
  (3S)-3-hydroxybutanoyl-CoA = (3R)-3-hydroxybutanoyl-CoA [RHEA:21760]
  a (3Z)-enoyl-CoA = a 4-saturated (2E)-enoyl-CoA [RHEA:45900]
  a (3E)-enoyl-CoA = a 4-saturated (2E)-enoyl-CoA [RHEA:45228]
  Evidence for the pathway: by sequence model
Member: 3-ketoacyl-CoA thiolase, gene fadI (Shewana3_1460), UniProt A0KV75, EC 2.3.1.16
  an acyl-CoA + acetyl-CoA = a 3-oxoacyl-CoA + CoA [RHEA:21564]
  Location: Cytoplasm
  Evidence for the pathway: by sequence model
Member: Fatty acid oxidation complex subunit alpha, gene fadJ (Shewana3_1461), UniProt A0KV76, EC 4.2.1.17, 5.1.2.3, 1.1.1.35
  a (3S)-3-hydroxyacyl-CoA = a (2E)-enoyl-CoA + H2O [RHEA:16105]
  a 4-saturated-(3S)-3-hydroxyacyl-CoA = a (3E)-enoyl-CoA + H2O [RHEA:20724]
  a (3S)-3-hydroxyacyl-CoA + NAD(+) = a 3-oxoacyl-CoA + NADH + H(+) [RHEA:22432]
  (3S)-3-hydroxybutanoyl-CoA = (3R)-3-hydroxybutanoyl-CoA [RHEA:21760]
  Location: Cytoplasm
  Function: Catalyzes the formation of a hydroxyacyl-CoA by addition of water on enoyl-CoA. Also exhibits 3-hydroxyacyl-CoA epimerase and 3-hydroxyacyl-CoA dehydrogenase activities.
  Evidence for the pathway: by sequence model
